GMP biosynthesis in Shewanella sp. (strain MR-7)

Class: Purine metabolism

Sub-pathway: GMP from XMP (L-Gln route)
Step 1 of 1: GMP synthase [glutamine-hydrolyzing], gene guaA (Shewmr7_1306), UniProt Q0HX50, EC 6.3.5.2
  XMP + L-glutamine + ATP + H2O = GMP + L-glutamate + AMP + diphosphate + 2 H(+) [RHEA:11680]
  Evidence for the pathway: by sequence model
